MNXR122645: reaction in the MetaNetX namespace

Reaction: N-(beta-glucosyl)-(oxindol-3-yl)acetyl-aspartate (MNXM12552) + a D-glucoside (MNXM731052) = N-[beta-glucosyl-(1,4)-beta-glucosyl]-(oxindol-3-yl)acetyl-aspartate (MNXM20154) + a non glucosylated D-glucose acceptor (MNXM96067)
Not balanced or not checked.
Compounds:
- N-(beta-glucosyl)-(oxindol-3-yl)acetyl-aspartate (MNXM12552; metacycM:CPD-9602), C20H22N2O11, charge -2, SMILES O=C([O-])C[C@H](NC(=O)CC1C(=O)N([C@@H]2O[C@H](CO)[C@@H](O)[C@H](O)[C@H]2O)C2=C1C=CC=C2)C(=O)[O-]
- a D-glucoside (MNXM731052; chebi:35436), C6H11O6*, charge 0, SMILES [*]OC1O[C@H](CO)[C@@H](O)[C@H](O)[C@H]1O
- N-[beta-glucosyl-(1,4)-beta-glucosyl]-(oxindol-3-yl)acetyl-aspartate (MNXM20154; metacycM:CPD-9603), C26H32N2O16, charge -2, SMILES O=C([O-])C[C@H](NC(=O)CC1C(=O)N([C@@H]2O[C@H](CO)[C@@H](O[C@@H]3O[C@H](CO)[C@@H](O)[C@H](O)[C@H]3O)[C@H](O)[C@H]2O)C2=C1C=CC=C2)C(=O)[O-]
- a non glucosylated D-glucose acceptor (MNXM96067; metacycM:Non-Glucosylated-Glucose-Acceptors), H4O*, charge 0, SMILES [H]O[*]([H])([H])[H]
EC numbers: 2.4.1

The same reaction in each source database:
- MetaCyc RXN-9102: N-(beta-glucosyl)-(oxindol-3-yl)acetyl-aspartate + a glucosylated D-glucose acceptor => N-[beta-glucosyl-(1,4)-beta-glucosyl]-(oxindol-3-yl)acetyl-aspartate + a non glucosylated D-glucose acceptor
